phytochromobilin biosynthesis (MetaCyc pathway)

4 reactions in ModelSEED biochemistry, ordered through shared intermediates.

1. (3Z)-Phytochromobilin + Oxidized-ferredoxins <=> 2 H+ + Biliverdin + Reduced-ferredoxins
  (3Z)-phytochromobilin:ferredoxin oxidoreductase, rxn17229; EC 1.3.7.4
2. 3 O2 + Heme + 9 H+ + 6 Reduced-ferredoxins <=> 3 H2O + CO + Biliverdin + Fe+2 + 6 Oxidized-ferredoxins
  unnamed reaction, rxn42901; EC 1.14.15.20
3. (3Z)-Phytochromobilin + 2 Oxidized-ferredoxins <=> 2 H+ + Biliverdin + 2 Reduced-ferredoxins
  unnamed reaction, rxn46210; EC 1.3.7.4
4. (3Z)-Phytochromobilin <=> (3E)-phytochromobilin
  unnamed reaction, rxn47629; dG'0 0.0 +/- 0.0 kcal/mol (eQuilibrator)

Classes: Cofactor, Prosthetic Group, Electron Carrier, and Vitamin Biosynthesis

Contains: heme degradation II